GSK-3B in the regulation of microglial phagocytosis
Glycogen Synthase Kinase-3β: A Mediator of Inflammation in Alzheimer's Disease?. Jari Koistinaho, et al. Int J Alzheimers Dis. 2011;2011:129753. PMC3100542, F2

GSK-3β in the regulation of microglial phagocytosis. Microglial phagocytosis has been shown to be enhanced through activation of TLR2/4 pathway. Binding of Aβ to TLR2/4 may result in activation of PI3K signalling eventually leading to inhibition of GSK-3β activation. This in turn shifts the cellular balance towards increase in the production of antiinflammatory cytokines favouring phagocytic microglial phenotype. On the other hand, CD40R-CD40L interaction results in both NF-κB and GSK-3β activation thus increasing proinflammatory cytokine production. This may shift the phenotype of microglial cells being less capable of clearing Aβ.
